# Crp regulon

Organism: Shewanella pealeana ATCC 700345
Source: RegPrecise 3
Regulator type: Transcription factor
Regulation mode: repressor (activator)
Size: 294 genes in 148 operons
Method: comparative genomics reconstruction; positions are relative to the first gene's start codon

Regulated operons:
- SO1410. Sites: ATTCGCGACCGAGCTCACGAAT at -157 (score 4.1); CTGCGTGATCCATTTCAACTTT at -116 (score 4.1). Genes: SO1410 (Spea_0321): conserved domain protein.
- cytcB. Site: AAATATTACCCCGATCACATAA at -95 (score 4.4). Genes: cytcB (Spea_0100): diheme cytochrome c4.
- cyaA. Site: AAGTGTGATCTTGATCGCATTT at -87 (score 5.3). Genes: cyaA (Spea_0374): Adenylate cyclase (EC 4.6.1.1).
- icd. Site: AAACGTGAGATCGCTCACTCTT at -146 (score 4.2). Genes: icd (Spea_2980): Isocitrate dehydrogenase [NAD] (EC 1.1.1.41).
- SO0439. Site: TTTTGTGATCTAAGTAGCAAAA at -137 (score 4.8). Genes: SO0439 (Spea_0430): hypothetical protein.
- Swoo_4104. Site: ATATGGGAGTTGTATCACATTT at -261 (score 4.6). Genes: Swoo_4104 (Spea_4071): choline-glycine betaine transporter.
- rarD. Site: CAAGGTGATTCAAGTCACACTC at -85 (score 3.9). Genes: rarD (Spea_1861): RarD protein.
- SO1247. Site: TTTAGTGATGTTTTTTAGATTA at -187 (score 4.1). Genes: SO1247 (Spea_3022): hypothetical protein.
- SO1328. Site: ATTTTTGATTCAGTTCACAAAC at -89 (score 4.8). Genes: SO1328 (Spea_1016): transcriptional regulator, LysR family.
- fadE. Site: AAATTTGATCTATGCCTCGTTT at -68 (score 3.9). Genes: fadE (Spea_1234): acyl-CoA dehydrogenase, short-chain specific (EC 1.3.99.2).
- Spea_3654. Site: ATTTGTGATCTTGATTGCAAAT at -101 (score 4.9). Genes: Spea_3654: histidinol-phosphate aminotransferase (EC 2.6.1.9).
- SO3588. Site: TGGCGTGACGTGTGTCACTCTT at -246 (score 3.8). Genes: SO3588 (Spea_0890): gpr1/fun34/yaaH family protein.
- SO1482. Site: TTTTGTGATCTTCGTCACCTAT at -193 (score 5.2). Genes: SO1482 (Spea_2930): tonB-dependent receptor, putative.
- pilZ. Site: AATTGTGATGAAAATCAAATTA at -129 (score 5.2). Genes: pilZ (Spea_3949): type IV pilus assembly PilZ.
- bfd. Site: TTAGGCGATCCGACTAACAATT at -98 (score 3.9). Genes: bfd (Spea_3555): bacterioferritin-associated ferredoxin.
- SO2637. Site: ATTTGTGATTTGTCTGGCAATT at -138 (score 4.3). Genes: SO2637 (Spea_2542): hypothetical protein.
- SO1415. Sites: ATTCGTGAGTCAGCTCTCGAAT at -247 (score 4.1); TTATATGACGTAATTCACAAAG at -138 (score 4.5). Genes: SO1415 (Spea_0326): transcriptional regulator, TetR family.
- SO0355-SO0354. Site: AAGTTTGTCTTAGATCACATTT at -124 (score 4.3). Genes: SO0355 (Spea_3882): long-chain-fatty-acid--CoA ligase (EC 6.2.1.3); SO0354 (Spea_3883): inner membrane protein YrbG, predicted calcium/sodium:proton antiporter.
- SO0296. Site: ATAGGTGATCTTTATCATAGTA at -118 (score 4.3). Genes: SO0296 (Spea_0248): integral membrane domain protein.
- cadC-SO0941. Sites: TTTCATGAACGATGTCACATTA at -227 (score 4.2); GAGTGTGACTAACGTCTCATTT at -149 (score 3.8). Genes: cadC (Spea_3438): transcriptional regulator-related protein; SO0941 (Spea_3439): hypothetical protein.
- deoA-deoB-deoD-2. Site: AAGTGTGATCTAAATCTAATTA at -138 (score 4.8). Genes: deoA (Spea_3047): thymidine phosphorylase (EC 2.4.2.4); deoB (Spea_3046): phosphopentomutase (EC 5.4.2.7); deoD-2 (Spea_3045): purine nucleoside phosphorylase (EC 2.4.2.1).
- swp_3747. Site: CTGTGCGATCTGTGTCACAATT at -77 (score 4.4). Genes: swp_3747 (Spea_1069): hypothetical protein.
- napD-napA-napG-napH-napB. Site: ATTTGTGAACTAGATCAACACT at -173 (score 4.3). Genes: napD (Spea_0624): periplasmic nitrate reductase component NapD; napA (Spea_0623): periplasmic nitrate reductase precursor (EC 1.7.99.4); napG (Spea_0622): ferredoxin-type protein NapG (periplasmic nitrate reductase); napH (Spea_0621): polyferredoxin NapH (periplasmic nitrate reductase); napB (Spea_0620): nitrate reductase cytochrome c550-type subunit.
- SO1419-SO1420. Site: TAGTGTTAACTGTGTCAAATAA at -120 (score 4.2). Genes: SO1419 (Spea_2091): lipoprotein, putative; SO1420 (Spea_2092): outer membrane porin, putative.
- yceI-SO2891. Sites: TTACGTGCTGAATTGCAAAATT at -166 (score 3.8); AATTGTTACGCATCTTACGCTA at -69 (score 3.8). Genes: yceI (Spea_2476): hypothetical protein; SO2891 (Spea_2475): type IIA topoisomerase, B subunit.
- cydD-cydC. Sites: TTTATTGATCTAGCTCAATTTT at -185 (score 4.1); TTTTGTGAGTCCGATAGCAAAT at -166 (score 4.4). Genes: cydD (Spea_3494): Transport ATP-binding protein CydD; cydC (Spea_3493): Transport ATP-binding protein CydC.
- petA-petB-petC-sspA-sspB. Site: AACTATGATCTGGTTCTAATTT at -78 (score 4.2). Genes: petA (Spea_3536): ubiquinol-cytochrome C reductase iron-sulfur subunit (EC 1.10.2.2); petB (Spea_3535): ubiquinol--cytochrome c reductase, cytochrome B subunit (EC 1.10.2.2); petC (Spea_3534): ubiquinol cytochrome C oxidoreductase, cytochrome C1 subunit; sspA (Spea_3533): stringent starvation protein A; sspB (Spea_3532): stringent starvation protein B.
- icd. Site: AAGTGTGATCTGCAGCTAACTA at -195 (score 4.2). Genes: icd (Spea_2535): isocitrate dehydrogenase [NADP] (EC 1.1.1.42); monomeric isocitrate dehydrogenase [NADP] (EC 1.1.1.42).
- ycbW. Site: TATTTTGATATTGATGAAATTA at -62 (score 4.1). Genes: ycbW (Spea_1944): probable membrane protein YcbW.
- SO0075. Site: TTTTGTGTGTTAGTTAACAAAA at -109 (score 4.3). Genes: SO0075 (Spea_4186): long-chain-fatty-acid--CoA ligase (EC 6.2.1.3).
- Spea_4142-SO4505-SO4506-SO4507-SO4508-SO4509-fdhB-1-SO4511. Site: ATAGTTGATCTAGTTCAAACTA at -123 (score 4.2). Genes: Spea_4142: hypothetical protein; SO4505 (Spea_4141): hypothetical protein probably related to Formate dehydrogenase function; SO4506 (Spea_4140): iron-sulfur cluster-binding protein; SO4507 (Spea_4139): putative formate dehydrogenase-specific chaperone; SO4508 (Spea_4138): formate dehydrogenase subunit or accessory protein; SO4509 (Spea_4137): formate dehydrogenase-O, major subunit (EC 1.2.1.2); fdhB-1 (Spea_4136): formate dehydrogenase-O, iron-sulfur subunit (EC 1.2.1.2); putative formate dehydrogenase iron-sulfur subunit (EC 1.2.1.2); SO4511 (Spea_4135): formate dehydrogenase -O, gamma subunit (EC 1.2.1.2).
- Sfri_2271-Sfri_2272-Sfri_2273-Sfri_2274. Site: ATATTTGATCCAGCTCAAACTT at -100 (score 4.8). Genes: Sfri_2271 (Spea_1591): permease of the major facilitator superfamily; Sfri_2272 (Spea_1592): hypothetical protein; Sfri_2273 (Spea_1593): nitrogen regulatory protein P-II; Sfri_2274 (Spea_1594): hypothetical protein.
- SO4118-mshH-mshI. Site: TATAGCGATAAAGTTAAAAAAT at -196 (score 3.8). Genes: SO4118 (Spea_3774): NADP-dependent malic enzyme (EC 1.1.1.40); mshH (Spea_3773): MSHA biogenesis protein MshH, GGDEF:EAL domain protein; mshI (Spea_3772): MSHA biogenesis protein MshI.
- cobA-cysD-cysN-Shew_1424-cysC. Site: CAATGTGTTGCATGGCACATAA at -148 (score 4.1). Genes: cobA (Spea_0662): uroporphyrinogen-III methyltransferase (EC 2.1.1.107); cysD (Spea_0663): sulfate adenylyltransferase subunit 2 (EC 2.7.7.4); cysN (Spea_0664): sulfate adenylyltransferase subunit 1 (EC 2.7.7.4); Shew_1424 (Spea_0665): sulfate permease, Trk-type; cysC (Spea_0666): adenylylsulfate kinase (EC 2.7.1.25).
- Spea_2491. Site: ATATTTGAAGTGTTTCACATAA at -172 (score 4.9). Genes: Spea_2491: hypothetical protein.
- pckA. Site: TTTTTTGATCTAGTACACATAT at -112 (score 4.9). Genes: pckA (Spea_0140): phosphoenolpyruvate carboxykinase [ATP] (EC 4.1.1.49).
- SO3987. Sites: CGATATGATTTGGATCACTTTT at -147 (score 4.1); AATAGTGATATACATCACAAGG at -82 (score 4.2). Genes: SO3987 (Spea_0734): hypothetical protein.
- Spea_3921. Site: AACTGTGACAAAGATCACTATT at -41 (score 4.4). Genes: Spea_3921: hypothetical protein.
- Sama_3134. Site: AAGTGTGACCAGGTTCACGAAT at -85 (score 4.7). Genes: Sama_3134 (Spea_3708): membrane protein.
- sdhC-SO1927.1-sdhA-sdhB-sucA-sucB-sucC-sucD. Site: AACCGTGATCTGGATCACTGAT at -86 (score 4.4). Genes: sdhC (Spea_1784): Succinate dehydrogenase cytochrome b-556 subunit; SO1927.1 (Spea_1785): Succinate dehydrogenase hydrophobic membrane anchor protein; sdhA (Spea_1786): succinate dehydrogenase flavoprotein subunit (EC 1.3.99.1); sdhB (Spea_1787): succinate dehydrogenase iron-sulfur protein (EC 1.3.99.1); sucA (Spea_1788): 2-oxoglutarate dehydrogenase E1 component (EC 1.2.4.2); sucB (Spea_1789): dihydrolipoamide succinyltransferase component (E2) of 2-oxoglutarate dehydrogenase complex (EC 2.3.1.61); sucC (Spea_1790): succinyl-CoA ligase [ADP-forming] beta chain (EC 6.2.1.5); sucD (Spea_1791): succinyl-CoA ligase [ADP-forming] alpha chain (EC 6.2.1.5).
- SO3774. Site: ATTATTGCCACTCATCACATTT at -127 (score 3.9). Genes: SO3774 (Spea_3490): proline dehydrogenase (EC 1.5.99.8) (Proline oxidase) / delta-1-pyrroline-5-carboxylate dehydrogenase (EC 1.5.1.12).
- nrfA. Sites: ATACTTGATTACATTAACAAAT at -183 (score 4); AAGTGTGAGCAACAACACGTTC at -155 (score 3.8); ATAAGTGATTAAATTCAACCTT at -71 (score 4.1). Genes: nrfA (Spea_0831): cytochrome c552 precursor (EC 1.7.2.2).
- SO3683-SO3684. Site: GAGTTTGATCTAGCTCACAATT at -113 (score 4.6). Genes: SO3683 (Spea_3357): aldehyde dehydrogenase (EC 1.2.1.3); probable coniferyl aldehyde dehydrogenase (EC 1.2.1.68); SO3684 (Spea_3358): transcriptional regulator, TetR family.
- fixA-fixB-fixC-fixX. Site: TTGTGTGATCTGTATAACATTA at -267 (score 5.2). Genes: fixA (Spea_4039): electron transfer flavoprotein, beta subunit FixA; fixB (Spea_4040): electron transfer flavoprotein, alpha subunit FixB; fixC (Spea_4041): probable electron transfer flavoprotein-quinone oxidoreductase FixC (EC 1.5.5.-); fixX (Spea_4042): ferredoxin-like protein FixX.
- SO0321. Site: ATACGTGATATTTTTCACTTTA at -146 (score 4.7). Genes: SO0321 (Spea_0282): hypothetical protein.
- Spea_3356-SO3681-Shewana3_3248. Site: AATTGTGAGCTAGATCAAACTC at -102 (score 4.7). Genes: Spea_3356: hypothetical protein; SO3681 (Spea_3355): universal stress protein family; Shewana3_3248 (Spea_3354): UspA domain-containing protein.
- nadC. Sites: TAAAGTGATCGCGATCACACCG at -262 (score 4.3); AATAGTGACAAACATCACATCA at -152 (score 4.4). Genes: nadC (Spea_2663): di-and tricarboxylate transporter.
- apbE. Site: TTATTTGACACAGTTAACACTA at -32 (score 4.4). Genes: apbE (Spea_2090): thiamin biosynthesis lipoprotein ApbE.
- SO3090-SO3091-Spea_2602-SO3093-SO3094-SO3095. Site: AAGTGTGATCTGATTCTAACTT at -306 (score 4.6). Genes: SO3090 (Spea_2600): MoxR-like ATPase in aerotolerance operon; SO3091 (Spea_2601): Conserved hypothetical protein; Spea_2602: hypothetical protein; SO3093 (Spea_2603): von Willebrand factor type A domain protein; SO3094 (Spea_2604): TPR domain protein in aerotolerance operon; SO3095 (Spea_2605): hypothetical protein.
- cyaC. Site: TCATTTGACTTAGATCACAAAT at -100 (score 4.6). Genes: cyaC (Spea_1019): Adenylate cyclase (EC 4.6.1.1).
- ygbA. Site: TTTTGTGCACATCTTCAAAGTT at -96 (score 3.9). Genes: ygbA (Spea_0303): nitrosative stress induced protein.
- SO3120. Site: AAACGCGATATAAATCACTTTC at -158 (score 4). Genes: SO3120 (Spea_1465): oxidoreductase, Gfo/Idh/MocA family.
- map. Site: TAATTTGAAAAAAAGCACAAAT at -104 (score 4.2). Genes: map (Spea_2886): methionine aminopeptidase (EC 3.4.11.18).
- astC-astA-astD. Site: AACTGGTATTTTGATCACATTT at -138 (score 4.1). Genes: astC (Spea_3516): Acetylornithine aminotransferase (EC 2.6.1.11) / N-succinyl-L,L-diaminopimelate aminotransferase (EC 2.6.1.17) / Succinylornithine transaminase (EC 2.6.1.81); astA (Spea_3515): Arginine N-succinyltransferase (EC 2.3.1.109); astD (Spea_3514): Succinylglutamic semialdehyde dehydrogenase (EC 1.2.1.71).
- acnB. Sites: TTATATAATTTAGATCAAGTTT at -268 (score 4); AAGTGTGATCGGATTCATACTT at -160 (score 4.8). Genes: acnB (Spea_0425): aconitate hydratase 2 (EC 4.2.1.3) @ 2-methylisocitrate dehydratase (EC 4.2.1.99).
- scyA. Sites: CAATTTGATGTAGTTCGAATAT at -230 (score 4.4); TGGCGAGATTAATATCACAAAA at -130 (score 4). Genes: scyA (Spea_0216): cytochrome c-type protein.
- hemG-SO3719. Sites: TTTTGTGAGGTAGGTAAAGCTA at -140 (score 4); CCTCGTGATCTGTTTCATGTAA at -98 (score 3.8). Genes: hemG (Spea_0673): protoporphyrinogen IX oxidase, oxygen-independent, HemG (EC 1.3.-.-); SO3719 (Spea_0674): hypothetical protein.
- Sputcn32_0539. Site: AAGCTTGATCCTCTTCACGCTA at -138 (score 4.1). Genes: Sputcn32_0539 (Spea_0457): mechanosensitive ion channel.
- udp. Site: AAGTGTGATCGGCTTAACCTTT at -92 (score 4.7). Genes: udp (Spea_0460): Uridine phosphorylase (EC 2.4.2.3).
- narQ-narP. Sites: GAACGTGTTGTTGCTCACACTT at -109 (score 4); ATTTGTTAATGTAATCAAGTAT at -81 (score 3.8). Genes: narQ (Spea_0830): Nitrate/nitrite sensor protein (EC 2.7.3.-); narP (Spea_0829): Nitrate/nitrite response regulator protein.
- SO4520. Site: AAGTATGATCCGCTTAACAAAA at -164 (score 4.4). Genes: SO4520 (Spea_4126): Oxygen-independent coproporphyrinogen III oxidase, putative.
- hmgA. Site: AAATTGAACCTAGATCACATTA at -63 (score 4). Genes: hmgA (Spea_1874): Homogentisate 1,2-dioxygenase (EC 1.13.11.5).
- SO4138. Site: TAGCGTGAAGAGGATCAAGCTT at -96 (score 3.8). Genes: SO4138 (Spea_0458): hypothetical protein.
- feoA-feoB. Sites: TTATGTGATGCGTATCACACTT at -247 (score 5.5); AGTTGAGAGTTTTGTCACATAA at -158 (score 4.2). Genes: feoA (Spea_2691): Ferrous iron transport protein A; feoB (Spea_2690): Ferrous iron transport protein B.
- SO2753. Site: TAGTGTGGGTTTAGTCACACTT at -251 (score 3.9). Genes: SO2753 (Spea_2569): prolyl endopeptidase (EC 3.4.21.26).
- SO2535. Site: TTTTGAGTTCTATCTCACAATT at -196 (score 4.4). Genes: SO2535 (Spea_2392): Predicted glutamine amidotransferase.
- atoB-mmsA-SO1679-SO1680-SO1681-mmsB-fabG-fabG. Site: AATATTGAGCAAGATCACATTT at -138 (score 4.5). Genes: atoB (Spea_2783): 3-ketoacyl-CoA thiolase [isoleucine degradation] (EC 2.3.1.16); mmsA (Spea_2782): methylmalonate-semialdehyde dehydrogenase (EC 1.2.1.27); SO1679 (Spea_2781): branched-chain acyl-CoA dehydrogenase (EC 1.3.99.12); SO1680 (Spea_2780): enoyl-CoA hydratase [valine degradation] (EC 4.2.1.17) / enoyl-CoA hydratase [isoleucine degradation] (EC 4.2.1.17); SO1681 (Spea_2779): 3-hydroxyisobutyryl-CoA hydrolase (EC 3.1.2.4); mmsB (Spea_2778): 3-hydroxyisobutyrate dehydrogenase (EC 1.1.1.31); fabG (Spea_2777): 3-hydroxyacyl-CoA dehydrogenase [isoleucine degradation] (EC 1.1.1.35); fabG (Spea_2776): 3-hydroxyacyl-CoA dehydrogenase [isoleucine degradation] (EC 1.1.1.35).
- cytcB. Site: AAATATTACCCCGATCACATAA at -95 (score 4.4). Genes: cytcB (Spea_0100): Cytochrome c4.
- SO1539. Site: AAGAGTGAGCGATCTCACGTTT at -113 (score 4.3). Genes: SO1539 (Spea_2979): Probable acylaminoacyl-peptidase (EC 3.4.19.1).
- SO1326. Sites: TAAATTGACCTGTATAACCTTA at -303 (score 3.9); TAAAGTGATTTTTTTTGCAGAT at -201 (score 4). Genes: SO1326 (Spea_1014): COG1242: Predicted Fe-S oxidoreductase.
- engB. Site: TTATGTGATCGGGGTAATATTT at -96 (score 4.7). Genes: engB (Spea_0101): GTP-binding protein EngB.
- SO4503-SO4502. Sites: TAGTTTGAACTAGATCAACTAT at -183 (score 4.2); AAGTGTGATCGACCACTAACTT at -87 (score 3.9); TTGCGTGACAAGGATAAAAAAT at -20 (score 3.9). Genes: SO4503 (Spea_4143): formate dehydrogenase chain D (EC 1.2.1.2); SO4502 (Spea_4144): conserved domain protein.
- hemC-hemD-hemX-hemY. Site: AAATGCGATCAAGATCACACTT at -133 (score 5). Genes: hemC (Spea_0373): Porphobilinogen deaminase (EC 2.5.1.61); hemD (Spea_0372): Uroporphyrinogen-III synthase (EC 4.2.1.75); hemX (Spea_0371): Homolog of E. coli HemX protein; hemY (Spea_0370): HemY domain-containing protein.
- Spea_1505. Site: AAAATTGATCTAGATCAATAAA at -51 (score 4.1). Genes: Spea_1505: hypothetical protein.
- Sbal_1323-Sbal_1324-Sbal_1325-Sden_0716-Sbal_1327-marR. Sites: ATGCGTGAGGTGAGTCACGCTT at -164 (score 4.1); AAGCTTGATCGTTATAACCCTA at -135 (score 3.7). Genes: Sbal_1323 (Spea_1009): HTH-type transcriptional regulator BetI; Sbal_1324 (Spea_1008): betaine aldehyde dehydrogenase (EC 1.2.1.8); Sbal_1325 (Spea_1007): choline dehydrogenase (EC 1.1.99.1); Sden_0716 (Spea_1006): predicted choline transporter BetT-II; Sbal_1327 (Spea_1005): conserved hypothetical protein 2001; marR (Spea_1004): transcriptional regulator, MarR family.
- SO0919-Sfri_0687. Site: TTAAGAGATCTAGCTCTCAATT at -161 (score 4.2). Genes: SO0919 (Spea_0771): Serine transporter, putative; Sfri_0687 (Spea_0772): L-serine dehydratase (EC 4.3.1.17).
- SO0572. Site: AAAAATGACCAATGTCATAATT at -110 (score 3.7). Genes: SO0572 (Spea_3709): enoyl-CoA hydratase (EC 4.2.1.17).
- nqrA-2-nqrB-2-nqrC-2-nqrD-1-nqrE-2-nqrF-2. Site: CAGCGTGATTCTGATCGCATTT at -133 (score 4.4). Genes: nqrA-2 (Spea_3103): Na(+)-translocating NADH-quinone reductase subunit A (EC 1.6.5.-); nqrB-2 (Spea_3102): Na(+)-translocating NADH-quinone reductase subunit B (EC 1.6.5.-); nqrC-2 (Spea_3101): Na(+)-translocating NADH-quinone reductase subunit C (EC 1.6.5.-); nqrD-1 (Spea_3100): Na(+)-translocating NADH-quinone reductase subunit D (EC 1.6.5.-); nqrE-2 (Spea_3099): Na(+)-translocating NADH-quinone reductase subunit E (EC 1.6.5.-); nqrF-2 (Spea_3098): Na(+)-translocating NADH-quinone reductase subunit F (EC 1.6.5.-).
- Spea_1069. Site: CTGTGCGATCTGTGTCACAATT at -77 (score 4.4). Genes: Spea_1069: hypothetical protein.
- mccA. Sites: TTTTGCGATTTAAAAAACGTAA at -286 (score 3.9); AGTTGTGATTTTTATATCTAAA at -264 (score 3.9). Genes: mccA (Spea_0503): cytochrome c, putative.
- lpdA. Site: GATTGTGATCAGCATCAAACAA at -128 (score 4.5). Genes: lpdA (Spea_0421): Dihydrolipoamide dehydrogenase (EC 1.8.1.4).
- fadD1. Site: TTATGTGATGATAATCAAAATT at -156 (score 5). Genes: fadD1 (Spea_2448): Long-chain-fatty-acid--CoA ligase (EC 6.2.1.3).
- SO3895. Site: ATGTGTGACGCTTGTCACGGTT at -259 (score 4.3). Genes: SO3895 (Spea_0591): HesA/MoeB/ThiF family protein related to EC-YgdL.
- menD-SO4574-menC-SO4576. Site: TTTTGCTACCCTTATCACATAC at -149 (score 4). Genes: menD (Spea_3971): 2-succinyl-5-enolpyruvyl-6-hydroxy-3-cyclohexene-1-carboxylic-acid synthase (EC 2.2.1.9); SO4574 (Spea_3972): 2-succinyl-6-hydroxy-2,4-cyclohexadiene-1-carboxylate synthase (EC 4.2.99.20); menC (Spea_3973): O-succinylbenzoate-CoA synthase (EC 4.2.1.-); SO4576 (Spea_3974): O-succinylbenzoic acid--CoA ligase (EC 6.2.1.26).
- hutC-hutU-hutH. Site: ATTTGTGAGCTAGCTTGTGTTT at -106 (score 3.8). Genes: hutC (Spea_4170): histidine utilization repressor; hutU (Spea_4169): urocanate hydratase (EC 4.2.1.49); hutH (Spea_4168): histidine ammonia-lyase (EC 4.3.1.3).
- SO3421. Site: AGTCGTGATCTAAATCACGTTT at -255 (score 4.9). Genes: SO3421 (Spea_1061): b-type cytochrome, putative.
- purH-purD. Site: TATTGTGAAATCGCGCAGAAAA at -181 (score 4.1). Genes: purH (Spea_0432): IMP cyclohydrolase (EC 3.5.4.10) / Phosphoribosylaminoimidazolecarboxamide formyltransferase (EC 2.1.2.3); purD (Spea_0431): Phosphoribosylamine--glycine ligase (EC 6.3.4.13).
- putP. Site: TGGTTAGATCTTCATCACATTC at -104 (score 3.8). Genes: putP (Spea_2608): proline/sodium symporter PutP (TC 2.A.21.2.1) @ propionate/sodium symporter.
- SO4232. Site: AAGTGTGATCTACTCTGTATTT at -164 (score 3.8). Genes: SO4232 (Spea_3824): long-chain fatty acid transport protein.
- SO2806. Site: AATTGTGAATAACGTCACACAG at -84 (score 4.4). Genes: SO2806 (Spea_1483): hypothetical protein.
- modE. Sites: AAACATGATCCAGTTCACAACA at -143 (score 4.4); AAATGTGACTCAACCCAAGATA at -102 (score 4). Genes: modE (Spea_3636): molybdate-binding domain of ModE.
- swp_4930. Site: TATTGTGGCCATAGTTACATTT at -80 (score 3.8). Genes: swp_4930 (Spea_4030): transcriptional regulator, LysR family.
- fumB. Site: AAATGTGATGTTTAACTCAAAC at -162 (score 4.3). Genes: fumB (Spea_2038): Fumarate hydratase class I, aerobic (EC 4.2.1.2).
- SO0543. Site: TTTTGCTACATAGATCGCATAT at -197 (score 4.2). Genes: SO0543 (Spea_3733): hypothetical protein.
- prlC. Site: AAACTTGATTAAGATCGCGGAT at -143 (score 3.9). Genes: prlC (Spea_4065): Oligopeptidase A (EC 3.4.24.70).
- fadI-fadJ. Site: AAGTTAGAATCAGATCACACTT at -116 (score 3.9). Genes: fadI (Spea_2599): 3-ketoacyl-CoA thiolase (EC 2.3.1.16); fadJ (Spea_2598): Enoyl-CoA hydratase (EC 4.2.1.17) / Delta(3)-cis-delta(2)-trans-enoyl-CoA isomerase (EC 5.3.3.8) / 3-hydroxyacyl-CoA dehydrogenase (EC 1.1.1.35) / 3-hydroxybutyryl-CoA epimerase (EC 5.1.2.3).
- phhA-phhB. Site: AACTGTGATCGGGTTAACAATT at -126 (score 4.9). Genes: phhA (Spea_1448): Phenylalanine-4-hydroxylase (EC 1.14.16.1); phhB (Spea_1449): Pterin-4-alpha-carbinolamine dehydratase (EC 4.2.1.96).
- ccoN-ccoO-ccoQ-ccoP. Sites: TACCTTGATCTAGATCAACTTA at -219 (score 4.1); TTTTTTGATATAGCTCAAGTAT at -176 (score 4.6). Genes: ccoN (Spea_2214): Cbb3-type cytochrome c oxidase, subunit I, CcoN; ccoO (Spea_2215): Cbb3-type cytochrome c oxidase, subunit II, CcoO; ccoQ (Spea_2216): Cbb3-type cytochrome c oxidase, subunit IV, CcoQ; ccoP (Spea_2217): Cbb3-type cytochrome c oxidase, subunit III, CcoP.
- SO0939-Spea_3436. Sites: AAATGAGACGTTAGTCACACTC at -327 (score 4); TAATGTGACATCGTTCATGAAA at -249 (score 4.5). Genes: SO0939 (Spea_3437): split-soret diheme cytochrome c; Spea_3436: hypothetical protein.
- hmgR. Site: TAATGTGATCTAGGTTCAATTT at -114 (score 4.3). Genes: hmgR (Spea_1875): Tyrosine degradation transcriptional regulator, LysR family.
- ompW. Site: TATTGTGATCTAGATCCTTTTA at -159 (score 4.4). Genes: ompW (Spea_2787): outer membrane protein W precursor.
- fadB-fadA. Site: TTTTGTGATTCGTCGCACACTG at -134 (score 4.6). Genes: fadB (Spea_0018): enoyl-CoA hydratase (EC 4.2.1.17) / delta(3)-cis-delta(2)-trans-enoyl-CoA isomerase (EC 5.3.3.8) / 3-hydroxyacyl-CoA dehydrogenase (EC 1.1.1.35) / 3-hydroxybutyryl-CoA epimerase (EC 5.1.2.3); fadA (Spea_0017): 3-ketoacyl-CoA thiolase (EC 2.3.1.16) @ acetyl-CoA acetyltransferase (EC 2.3.1.9).
- scrA. Site: AAGTGTGGTGATAATCACGTTA at -143 (score 4.2). Genes: scrA (Spea_3648): aminotransferase class V.
- Spea_1673. Site: AGTTGTTAACTGGATCTCAAAT at -311 (score 4.2). Genes: Spea_1673: hypothetical protein.
- frdC1-fdrC2-frdA-frdB. Sites: ATTTGTGATCTTGATCTAATAG at -138 (score 4.7); AAGGGTGAGTTCCTTCACGAAA at -106 (score 4); TTTGTTGATCTATCTCACGGTT at -94 (score 4.1). Genes: frdC1 (Spea_0392): Fumarate reductase cytochrome b subunit; fdrC2 (Spea_0393): Fumarate reductase cytochrome b subunit; frdA (Spea_0394): Succinate dehydrogenase flavoprotein subunit (EC 1.3.99.1); frdB (Spea_0395): Succinate dehydrogenase iron-sulfur protein (EC 1.3.99.1).
- fahA-maiA. Site: AAGTGTGATTTCGTTCACACTA at -158 (score 5.3). Genes: fahA (Spea_1451): Fumarylacetoacetate hydrolase family protein; maiA (Spea_1452): Maleylacetoacetate isomerase (EC 5.2.1.2).
- yfiA-2. Site: AAACGTGATTTAGATCACGACT at -76 (score 4.6). Genes: yfiA-2 (Spea_1060): Ribosome hibernation protein YfiA.
- SO2589. Site: AAGCGTGATCTAGCTCACTCAC at -84 (score 4.2). Genes: SO2589 (Spea_2507): isopenicillin N synthase.
- Sfri_4035-Sfri_4034-Sfri_4033. Site: ATTATTGATCTTTATCAAAAAA at -106 (score 4.4). Genes: Sfri_4035 (Spea_0712): Conserved hypothetical signal peptide protein; Sfri_4034 (Spea_0711): FMN-binding domain-containing protein; Sfri_4033 (Spea_0710): PepSY-associated TM helix domain-containing protein.
- swp_4060. Site: TTATGTGCCATGCAACACATTG at -283 (score 4.1). Genes: swp_4060 (Spea_0661): phospholipase A1 precursor (EC 3.1.1.32, EC 3.1.1.4); outer membrane phospholipase A.
- Spea_0741-Spea_0740-Spea_0739-Sputcn32_0834-asnC. Sites: TATCGATATCTGCCTCACATAT at -161 (score 4.3); ATTTATTATGGAAGTCCCATTT at -7 (score 3.8). Genes: Spea_0741: hypothetical protein; Spea_0740: methyltransferase type 12; Spea_0739: hypothetical protein; Sputcn32_0834 (Spea_0738): ribosomal large subunit pseudouridine synthase A (EC 4.2.1.70); asnC (Spea_0737): regulatory protein AsnC.
- Spea_3717-omp_Zn-znuA-znuB. Site: TTAGGTGATCTGCTTCACAAAC at -117 (score 4.7). Genes: Spea_3717: hypothetical protein; omp_Zn (Spea_3716): zinc-regulated TonB-dependent outer membrane receptor; znuA (Spea_3715): zinc ABC transporter, periplasmic-binding protein ZnuA; znuB (Spea_3714): zinc ABC transporter, inner membrane permease protein ZnuB.
- Spea_1806. Site: TAATTTGATGGAGCGCACGTTT at -155 (score 4.5). Genes: Spea_1806: cytochrome c3.
- psrA-psrB-psrC. Site: AACTGTGAATTGCCTCACAAAC at -182 (score 4.4). Genes: psrA (Spea_3039): polysulfide reductase, subunit A; psrB (Spea_3038): polysulfide reductase, subunit B; psrC (Spea_3037): polysulfide reductase, subunit C.
- mtrD-mtrE-mtrF-omcA. Sites: TTATGTGACAAAACTCTCAACT at -286 (score 4.1); AAGTGTGATACGCATCACATAA at -197 (score 5.4). Genes: mtrD (Spea_2692): periplasmic decaheme cytochrome c, MtrD; mtrE (Spea_2693): outer membrane protein, MtrE; mtrF (Spea_2694): surface localized decaheme cytochrome c lipoprotein, MtrF; omcA (Spea_2695): surface localized decaheme cytochrome c lipoprotein, OmcA.
- swp_4302. Site: AAGCGTGATTGACCACACAAAA at -183 (score 4.4). Genes: swp_4302 (Spea_2293): hypothetical protein.
- etfB-etfA. Site: TATTTGGATAAGGATCAAATAT at -283 (score 4.1). Genes: etfB (Spea_2855): electron transfer flavoprotein, beta subunit; etfA (Spea_2854): electron transfer flavoprotein, alpha subunit.
- SO3541. Site: AACTGTGATCTATATCGCTCAG at -207 (score 4.1). Genes: SO3541 (Spea_1077): sodium:alanine symporter family protein.
- purT. Site: AAGAGTGATCTCGCCCACACTT at -176 (score 4.4). Genes: purT (Spea_0871): phosphoribosylglycinamide formyltransferase 2 (EC 2.1.2.-).
- kefA. Site: AAGCTTGATCCTCTTCACGCTA at -138 (score 4.1). Genes: kefA (Spea_0457): mechanosensitive ion channel.
- SO1603-SO1602-Sputcn32_1325-SO1599-SO1597. Site: AAGCAAGATTTAGATCACACTT at -269 (score 3.9). Genes: SO1603 (Spea_2906): putative transcriptional regulator, inferred for PFA pathway; SO1602 (Spea_2907): omega-3 polyunsaturated fatty acid synthase subunit, PfaA; Sputcn32_1325 (Spea_2908): omega-3 polyunsaturated fatty acid synthase PfaB; SO1599 (Spea_2909): omega-3 polyunsaturated fatty acid synthase subunit, PfaC; SO1597 (Spea_2910): enoyl-[acyl-carrier-protein] reductase [FMN] (EC 1.3.1.9), inferred for PFA pathway.
- omp35. Site: AAACATGATCTAGTCCACAATT at -150 (score 4.4). Genes: omp35 (Spea_0589): outer membrane porin.
- Spea_3546. Site: AAGTTTGACTGCGTTCAAATAA at -105 (score 4.3). Genes: Spea_3546: hypothetical protein.
- crp. Site: AGATGTGATATAAGCCTAATTG at -225 (score 3.6). Genes: crp (Spea_3509): Cyclic AMP receptor protein Crp.
- hcp-hcr. Site: AAAAGTGATCTCTTTCATAGTT at -125 (score 4.5). Genes: hcp (Spea_1055): Hydroxylamine reductase (EC 1.7.-.-); hcr (Spea_1056): Flavodoxin reductases (ferredoxin-NADPH reductases) family 1.
- ccmA-ccmB-ccmC-ccmD-ccmE. Sites: TTTTGTGATATTAATCTCGCCA at -212 (score 4.1); ATATTCGAACTACATCAAATTG at -112 (score 3.8). Genes: ccmA (Spea_0215): ABC transporter involved in cytochrome c biogenesis, ATPase component CcmA; ccmB (Spea_0214): ABC transporter involved in cytochrome c biogenesis, CcmB subunit; ccmC (Spea_0213): cytochrome c-type biogenesis protein CcmC, putative heme lyase for CcmE; ccmD (Spea_0212): cytochrome c-type biogenesis protein CcmD, interacts with CcmCE; ccmE (Spea_0211): cytochrome c-type biogenesis protein CcmE, heme chaperone.
- Spea_3968-nrfB-nrfC-nrfD-2. Site: TTTTATGATGAATAAAACGTTC at -127 (score 3.4). Genes: Spea_3968: hypothetical protein; nrfB (Spea_3967): Cytochrome c-type protein NrfB precursor; nrfC (Spea_3966): 4Fe-4S ferredoxin iron-sulfur binding domain-containing protein; nrfD-2 (Spea_3965): nitrite reductase, quinol dehydrogenase component, NrfD.
- Spea_3089. Site: TTTTGCGATTCAGATCACTTTG at -256 (score 4.3). Genes: Spea_3089: hypothetical protein.
- mccA. Site: TTTTGTGACCTCTCTATCCTTT at -341 (score 4.2). Genes: mccA (Spea_0479): cytochrome c, putative.
- cydA-cydB. Site: ATTCGGGATGGGTGTCACAAAG at -235 (score 4). Genes: cydA (Spea_1318): cytochrome d ubiquinol oxidase, subunit I, CydA; cydB (Spea_1319): cytochrome d ubiquinol oxidase, subunit II, CydB.
- fdrC-frdA-frdB. Site: TTTGTTGATCTATCTCACGGTT at -94 (score 4.1). Genes: fdrC (Spea_0393): fumarate reductase cytochrome b subunit; frdA (Spea_0394): succinate dehydrogenase flavoprotein subunit (EC 1.3.99.1); frdB (Spea_0395): succinate dehydrogenase iron-sulfur protein (EC 1.3.99.1).
- ydhD. Site: ACTTGTGAAGTGTATCATTGTT at -154 (score 3.6). Genes: ydhD (Spea_1964): Probable monothiol glutaredoxin ydhD.
- SO4134. Site: CTATTTGATCGATATCACATTT at -99 (score 4.9). Genes: SO4134 (Spea_0459): Protein of unknown function DUF465.
- lldP-dldD. Sites: TTAGGTGACACAGGTCACACCA at -276 (score 4); AACCGTGACAGATCTCACAATC at -241 (score 4.1). Genes: lldP (Spea_2994): L-lactate permease; dldD (Spea_2995): D-lactate dehydrogenase, Fe-S protein, FAD/FMN-containing.
- hyaA-hyaB-hydC-hyaD-hyaE-hyaF. Site: TTACGTGACCACGATCACCTTT at -211 (score 4.6). Genes: hyaA (Spea_2033): Quinone-reactive Ni/Fe-hydrogenase small chain precursor (EC 1.12.5.1); hyaB (Spea_2032): Quinone-reactive Ni/Fe-hydrogenase large chain (EC 1.12.5.1); hydC (Spea_2031): Ni,Fe-hydrogenase I cytochrome b subunit; hyaD (Spea_2030): Hydrogenase maturation protease (EC 3.4.24.-); hyaE (Spea_2029): NiFe hydrogenase assembly chaperone, HyaE; hyaF (Spea_2028): NiFe hydrogenase assembly protein, HypF.
- lipB-lipA. Site: AAATGTGATCCGTATTACATTT at -76 (score 5.2). Genes: lipB (Spea_3155): Octanoate-[acyl-carrier-protein]-protein-N-octanoyltransferase; lipA (Spea_3156): Lipoate synthase.
- SO1414-SO1413. Sites: CTTTGTGAATTACGTCATATAA at -228 (score 4.3); CAGATTGATTCCTTTCACATTT at -181 (score 4.1); TGGCGTGACTTAGTTCACCTTT at -78 (score 4.4). Genes: SO1414 (Spea_0325): flavocytochrome c flavin subunit; SO1413 (Spea_0324): flavocytochrome c heme subunit.
- phk. Site: CTGAGCGATATAGATCACAGTT at -235 (score 3.9). Genes: phk (Spea_1076): Xylulose-5-phosphate phosphoketolase (EC 4.1.2.9).
- pepQ-SO0023-trkH-1-hemG. Site: CAGTGTGCGACGAATCACAAAA at -252 (score 4.1). Genes: pepQ (Spea_0019): Xaa-Pro dipeptidase PepQ (EC 3.4.13.9); SO0023 (Spea_0020): FIG000605: protein co-occurring with transport systems (COG1739); trkH-1 (Spea_0021): potassium uptake protein TrkH; hemG (Spea_0022): protoporphyrinogen IX oxidase, oxygen-independent, HemG (EC 1.3.-.-).
- SO3406-SO3407-SO3408. Site: TATTTTGATGTTTACCTCGCAT at -248 (score 3.8). Genes: SO3406 (Spea_1223): FIG024006: iron uptake protein; SO3407 (Spea_1222): FIG138928: iron-regulated membrane protein; SO3408 (Spea_1221): FIG016502: iron uptake protein.
- SO2871-SO2872. Site: CATTGTGACTATGATCACAAAA at -64 (score 4.8). Genes: SO2871 (Spea_1970): arsenate reductase (EC 1.20.4.1); SO2872 (Spea_1969): hypothetical protein.
- fadE2. Site: AATTGTGAGATAGAACTCAAAA at -70 (score 4.5). Genes: fadE2 (Spea_2393): Acyl-CoA dehydrogenase, short-chain specific (EC 1.3.99.2).
- yniC. Sites: AAGTATGAATCCGATCACACTT at -286 (score 4.3); AAACTTGATCTAAATTATATAA at -178 (score 4.1). Genes: yniC (Spea_0424): 2-deoxyglucose-6-phosphate hydrolase YniC.
- prmA-nifR3-fis. Sites: TTTCGTGAAGGAACTCACCCTT at -283 (score 4.3); CTATTAGATCAAGATCACAAAT at -251 (score 4.1). Genes: prmA (Spea_0391): ribosomal protein L11 methyltransferase (EC 2.1.1.-); nifR3 (Spea_0390): tRNA dihydrouridine synthase B (EC 1.-.-.-); fis (Spea_0389): DNA-binding protein Fis.
- Shew_1222. Sites: TTCAGTGATTTATATCGCCACT at -217 (score 3.7); AAAGGTGAGCTCGATCACAAAC at -121 (score 4.4). Genes: Shew_1222 (Spea_3260): hypothetical protein.
- etfD. Site: TTTTGTGACAGTTATCACGGCA at -181 (score 4.1). Genes: etfD (Spea_4121): Electron transfer flavoprotein-ubiquinone oxidoreductase (EC 1.5.5.1).
- Spea_1466. Site: GAAAGTGATTTATATCGCGTTT at -148 (score 4.1). Genes: Spea_1466: hypothetical protein.
- moaA-moaB-moaC-moaD-moaE-modA-modB-modC. Site: TGCCGTGATAACTGTCACAAAA at -222 (score 4.1). Genes: moaA (Spea_4120): molybdenum cofactor biosynthesis protein MoaA; moaB (Spea_4119): molybdenum cofactor biosynthesis protein MoaB; moaC (Spea_4118): molybdenum cofactor biosynthesis protein MoaC; moaD (Spea_4117): molybdenum cofactor biosynthesis protein MoaD; moaE (Spea_4116): molybdenum cofactor biosynthesis protein MoaE; modA (Spea_4115): molybdenum ABC transporter, substrate-binding protein (TC 3.A.1.8.1); modB (Spea_4114): molybdenum transport system permease protein ModB (TC 3.A.1.8.1); modC (Spea_4113): molybdenum transport ATP-binding protein ModC (TC 3.A.1.8.1).

Biological process: Carbon catabolism
Effector: Cyclic 3',5'-AMP
Regulator family: CRP
Regulator locus tag: Spea_3509
Regulog: Crp - Shewanellaceae
